fructose degradation
Organism: Saccharomyces cerevisiae S288C
Type: Gene Ontology causal activity model

Activities:
1. fructokinase activity, enabled by HXK1 [automatically integrated combinatorial: GO_REF:0000123]
   D-fructose + ATP(4-) => hydron + ADP(3-) + D-fructose 6-phosphate(2-) [GO_REF:0000123]
   occurs in: cytosol [GO_REF:0000123]
   part of: fructose catabolic process [GO_REF:0000123]
   provides input for step 3 (molecular event) [automatically integrated combinatorial: GO_REF:0000123]
2. fructokinase activity, enabled by HXK2 [automatically integrated combinatorial: GO_REF:0000123]
   D-fructose + ATP(4-) => D-fructose 6-phosphate(2-) + ADP(3-) + hydron [GO_REF:0000123]
   occurs in: cytosol [GO_REF:0000123]
   part of: fructose catabolic process [GO_REF:0000123]
   provides input for step 3 (molecular event) [automatically integrated combinatorial: GO_REF:0000123]
3. 
   D-fructose 6-phosphate(2-) => beta-D-fructofuranose 6-phosphate(2-) [GO_REF:0000123]
   occurs in: cytosol [GO_REF:0000123]
   part of: fructose catabolic process [GO_REF:0000123]

Gene products: HXK1, HXK2